EDA2R
Organism: Homo sapiens
Identifier: Q9HAV5
Protein name: Tumor necrosis factor receptor superfamily member 27

Regulation collected from pathway and interaction resources:
EDA (Ectodysplasin-A) activates EDA2R [CellChatDB, CellTalkDB, EMBRACE, Fantom5, Guide2Pharma, HPMR, HPRD, ICELLNET, KEGG, Ramilowski2015, SIGNOR, UniProt, Wang, connectomeDB2020, iTALK, scConnect; PMID 11039935, 12084975, 12270937, 10484778]
FCGR3B (Low affinity immunoglobulin gamma Fc region receptor III-B) acts on EDA2R [Cellinker; PMID 32589946]
Binding partners, no direction known: CASP8 [HPRD, SPIKE; PMID 15280356, 17145710]; FADD [HPRD, SPIKE; PMID 15280356, 17145710]; TRAF3 [HINT, HPRD, IntAct, SPIKE; PMID 15280356, 33961781, 12270937, 17145710]; TRAF6 [ELM, HINT, HPRD, InnateDB, IntAct, SPIKE; PMID 12270937, 12060722, 15280356, 33961781, 17145710]

Intercellular roles and location: adhesion, cell adhesion, cell surface, extracellular, intracellular, plasma membrane, plasma membrane transmembrane, receptor, transmembrane, transmembrane predicted